Receptor: TAS2R14
Organism: Homo sapiens
Protein name: Taste receptor type 2 member 14

Ligands in cell-cell communication lists:
- (-)-alpha-Narcotine: listed by MetaLinksDB; metabolite binding; score 908
- (±)-alpha-Narcotine: listed by MetaLinksDB; metabolite binding; score 900
- 2-Ethylpyrazine: listed by MetaLinksDB; metabolite binding; score 900
- AGT (Angiotensinogen): listed by NicheNet v1; predicted
- APLN (Apelin): listed by NicheNet v1; predicted
- Amygdalin: listed by MetaLinksDB; metabolite binding; score 910
- Arbutin: listed by MetaLinksDB; metabolite binding; score 900
- C5 (Complement C5): listed by NicheNet v1; predicted
- CCL19 (C-C motif chemokine 19): listed by NicheNet v1; predicted
- CCL20 (C-C motif chemokine 20): listed by NicheNet v1; predicted
- CCL21 (C-C motif chemokine 21): listed by NicheNet v1; predicted
- CCL25 (C-C motif chemokine 25): listed by NicheNet v1; predicted
- CCL27 (C-C motif chemokine 27): listed by NicheNet v1; predicted
- CCL28 (C-C motif chemokine 28): listed by NicheNet v1; predicted
- CCL5 (C-C motif chemokine 5): listed by NicheNet v1; predicted
- CORT (Cortistatin): listed by NicheNet v1; predicted
- CXCL10 (C-X-C motif chemokine 10): listed by NicheNet v1; predicted
- CXCL11 (C-X-C motif chemokine 11): listed by NicheNet v1; predicted
- CXCL12 (Stromal cell-derived factor 1): listed by NicheNet v1; predicted
- CXCL13 (C-X-C motif chemokine 13): listed by NicheNet v1; predicted
- CXCL16 (C-X-C motif chemokine 16): listed by NicheNet v1; predicted
- CXCL2 (C-X-C motif chemokine 2): listed by NicheNet v1; predicted
- CXCL3 (C-X-C motif chemokine 3): listed by NicheNet v1; predicted
- CXCL5 (C-X-C motif chemokine 5): listed by NicheNet v1; predicted
- CXCL6 (C-X-C motif chemokine 6): listed by NicheNet v1; predicted
- CXCL9 (C-X-C motif chemokine 9): listed by NicheNet v1; predicted
- Coumarin: listed by MetaLinksDB; metabolite binding; score 900
- GAL (Galanin peptides): listed by NicheNet v1; predicted
- INSL5 (Insulin-like peptide INSL5): listed by NicheNet v1; predicted
- Isohumulone A: listed by MetaLinksDB; metabolite binding; score 900
- NPY (Pro-neuropeptide Y): listed by NicheNet v1; predicted
- PDYN (Proenkephalin-B): listed by NicheNet v1; predicted
- PENK (Proenkephalin-A): listed by NicheNet v1; predicted
- PF4 (Platelet factor 4): listed by NicheNet v1; predicted
- PMCH (Pro-MCH): listed by NicheNet v1; predicted
- PNOC (Prepronociceptin): listed by NicheNet v1; predicted
- POMC (Pro-opiomelanocortin): listed by NicheNet v1; predicted
- PPBP (Platelet basic protein): listed by NicheNet v1; predicted
- PPY (Pancreatic polypeptide prohormone): listed by NicheNet v1; predicted
- PYY (Peptide YY): listed by NicheNet v1; predicted
- Quassin: listed by MetaLinksDB; metabolite binding; score 900
- RLN3 (Relaxin-3): listed by NicheNet v1; predicted
- SAA1 (Serum amyloid A-1 protein): listed by NicheNet v1; predicted
- SST (Somatostatin): listed by NicheNet v1; predicted